Automatic matches of the figure's words to Homo sapiens gene names (unchecked): MRAP2, APP, NAGK, HEPACAM2, TFCP2, THADA, UGCG, TXNIP, MYC, MAX, HRAS, MTHFD2, DHX29, E2F1, DHX40, PTEN, UBC, FAM9B, PROC, IGF2, ZMYM2, FN1, FBN1, NMRK2, SUFU, ITGAM, A2M, PCK2, CD274, ST7, COL4A4, PIGA, EP300, AHNAK, LACRT, MUC12, STAC, ATM, MTOR

Caption: Subnetworks of upregulated and downregulated genes after metformin treatment in a-iCMsThe central node color corresponds to upregulated (green) or downregulated (red) genes after metformin treatment in pacing a-iCMS. Outer node colors correspond to KEGG pathway classification, and class is listed next to each pathway cluster. See also .
Paper: Transcriptomics-based network medicine approach identifies metformin as a repurposable drug for atrial fibrillation. Jessica C. Lal, et al. Cell Rep Med. 2022 Oct 18;3(10):100749. PMC9588904, F5
Pathway figure: Transcriptomics-based network medicine approach identifies metformin as a repurposable drug for atrial fibrillation
